Relations of Homo sapiens EIF1B in Comparative Toxicogenomics Database, through Pathway Commons
Gene-to-gene relations here were derived automatically, often by joining two papers through a shared chemical. They need not mean that one gene acts on the other.

EIF1B has its expression controlled by TP53 [PMID 19946333].
EIF1B has its state changed by AQP7 [PMID 11972053, 32406909]; AQP9 [PMID 11972053, 19341753, 32406909]; AS3MT [PMID 28537708, 32406909]; CTSL [PMID 23968587, 32406909]; GSTO1 [PMID 16930657, 32406909]; PNP [PMID 12928150, 19248796, 32406909]; SLCO1B1 [PMID 16479312, 32406909].
EIF1B is affected by 17beta-estradiol [PMID 23019147]; CGP 52608 [PMID 28238834]; Lactic Acid [PMID 30851411]; N(alpha)-methyl-L-tryptophan [PMID 31054353]; Selenium [PMID 19244175]; acrylamide [PMID 32763439]; aflatoxin B1 [PMID 28458013]; all-trans-retinoic acid [PMID 17218384, 33167477]; arsenite(3-) [PMID 32406909]; benzo[a]pyrene [PMID 27901495]; bisphenol A [PMID 21786754, 30903817]; cadmium atom [PMID 24376830, 33040242]; caffeine [PMID 35688186]; chloropicrin [PMID 26352163]; cisplatin [PMID 19561079]; crocidolite asbestos [PMID 25757056]; doxorubicin [PMID 29803840]; nickel atom [PMID 23195993]; phenobarbital [PMID 19159669]; tunicamycin [PMID 29453283]; urethane [PMID 28818685]; valproic acid [PMID 23179753, 29154799].
EIF1B is in a complex with G3BP1; RORA.